Automatic matches of the figure's words to Homo sapiens gene names (unchecked): DGCR8, DROSHA, RAN, AGO2, AN

Caption: General miRNA biogenesis pathway and the related functions in cells; miRNA biogenesis begins with transcription by RNA polymerase II/III to create a pri-miRNA and is cleaved by Drosha/DGCR8 (cropping). The pre-miRNA is then exported to the cytoplasm via Exportin-5/Ran GTPase for further processing by Dicer/TRBP (dicing). Of this processed miRNA/miRNA* duplex, a “guide strand” is selected and loaded onto the Ago2 protein while the remaining passenger strand (miRNA*) is degraded. With the formation of a miRISC complex, target mRNA can be regulated and subsequently affect cellular and tumorigenic properties. pri-miRNA—primary microRNA, DGCR8—DiGeorge syndrome critical region 8, pre-miRNA—precursor microRNA, TRBP—transactivation response element RNA-binding protein, Ago2—argonaute protein 2, and miRISC—microRNA-induced silencing complex.
Paper: From Molecular Mechanisms to Therapeutics: Understanding MicroRNA-21 in Cancer. Jiho Rhim, et al. Cells. 2022 Sep;11(18):2791. PMC9497241, F1
Pathway figure: From Molecular Mechanisms to Therapeutics: Understanding MicroRNA-21 in Cancer
